MNXR173362: R06147

Reaction: N-acetyl-beta-neuraminate + a cerebroside = a ganglioside GM4 (d18:1(4E)) + H2O
Not balanced or not checked.
Compounds:
- N-acetyl-beta-neuraminate (MNXM1106047; chebi:58705), C11H18NO9, charge -1, SMILES CC(=O)N[C@H]1[C@H]([C@H](O)[C@H](O)CO)O[C@](O)(C(=O)[O-])C[C@@H]1O
- a cerebroside (MNXM96917; metacycM:Cerebrosides), C10H17NO8*2, charge 0, SMILES [*]C(=O)N[C@@H](CO[C@@H]1O[C@H](CO)C(O)[C@H](O)[C@H]1O)[C@@H]([*])O
- a ganglioside GM4 (d18:1(4E)) (MNXM729037; chebi:78482), C36H62N2O16*, charge -1, SMILES [*]C(=O)N[C@@H](CO[C@@H]1O[C@H](CO)[C@H](O)[C@H](O[C@]2(C(=O)[O-])C[C@H](O)[C@@H](NC(C)=O)[C@H]([C@H](O)[C@H](O)CO)O2)[C@H]1O)[C@H](O)/C=C/CCCCCCCCCCCCC
- H2O (WATER; mnx:WATER), H2O, charge 0, SMILES [H]O[H]
EC numbers: 3.2.1.18 (exo-alpha-sialidase)

The same reaction in each source database:
- ModelSEED rxn15443 (R06147; Acylneuraminyl hydrolase): Cerebroside + N-Acetyl-beta-neuraminate = H2O + GM4
